Ang1/Tie2 signaling pathway and its downstream related factors
Tumor Anti‐Angiogenesis Therapy and Its Influence on Immune Cell Function in the Tumor Microenvironment. Yu Tang, et al. Cancer Med. 2026 May;15(5). PMC13167399, F3

The Ang1/Tie2 signaling pathway and its downstream related factors. The Ang1 binds to the Tie2 receptor and inhibits the expression of NF‐κB, thereby reducing inflammatory responses. Additionally, it can activate downstream Ras/MEK proteins to promote tumor proliferation and activate PI3K/AKT proteins to influence the expression of factors such as Bad, Caspase‐9, FOXO‐1, eNOS, and Survivin. Activated FOXO‐1 may increase the expression of the cytoplasmic Ang2 factor, which is then secreted into the extracellular space, disrupting the Ang1/Tie2 signaling pathway

Automatic matches of the figure's words to Homo sapiens gene names (unchecked): ANGPT1, TM7SF2, TEK, ANGPT2, VPS51, KRAS, HRAS, NRAS, NFKB1, NOS3, ENO4, AKT1, AKT2, AKT3, MAP2K7, MAP2K1, MAP2K2, RBFOX1, BAD
